Pathway figure: Utilizing Network Pharmacology to Explore the Possible Mechanism of Coptidis Rhizoma in Kawasaki Disease
Paper: Utilizing Network Pharmacology to Explore the Possible Mechanism of Coptidis Rhizoma in Kawasaki Disease. Xue Fan, et al. Front Pediatr. 2021;9:708553. PMC8473743, F5
Text mining of the figure suggests these Homo sapiens genes: RELA, TP53, TGFBR2, FGFR1, NOS2, IRAK4, TBK1, CASP3, IKBKB, AKT1, MTOR, FGFR3, PIK3CA, RAC1, PTGS2, HSP90AB1

Caption: The signaling pathway diagram of the candidate direct targets of CR for KD treatment.
